Cyclic GMP
Rattus norvegicus, Comparative Toxicogenomics Database, MeSH D006152

Cyclic GMP results in increased activity of protein:
- Ptpn12 (PMID 12714323)

Interactions in context:
- AGT protein inhibits the reaction [NPPA protein results in increased abundance of Cyclic GMP] (PMID 11696475)
- AGT protein modified form inhibits the reaction [Streptozocin results in decreased abundance of Cyclic GMP] (PMID 28299329)
- AGT protein modified form results in increased abundance of Cyclic GMP (PMID 28299329)
- vinpocetine inhibits the reaction [AGT protein inhibits the reaction [NPPA protein results in increased abundance of Cyclic GMP]] (PMID 11696475)
- [PD 123319 results in decreased activity of AGTR2 protein] inhibits the reaction [Valsartan results in increased abundance of Cyclic GMP] (PMID 16982965)
- AKT1 protein inhibits the reaction [Carbon Tetrachloride results in decreased abundance of Cyclic GMP] (PMID 12891555)
- [bradykinin, Leu(8)-des-Arg(9)- results in decreased activity of BDKRB1 protein] inhibits the reaction [Valsartan results in increased abundance of Cyclic GMP] (PMID 16982965)
- [icatibant results in decreased activity of BDKRB2 protein] inhibits the reaction [Valsartan results in increased abundance of Cyclic GMP] (PMID 16982965)
- Cyclic GMP affects the reaction [Nitric Oxide results in decreased activity of CASP3 protein] (PMID 9388267)
- EDN1 protein results in increased abundance of Cyclic GMP (PMID 12972712)
- Puromycin Aminonucleoside inhibits the reaction [EDN1 protein results in increased abundance of Cyclic GMP] (PMID 12972712)
- EDN3 protein results in increased abundance of Cyclic GMP (PMID 12972712)
- Puromycin Aminonucleoside promotes the reaction [EDN3 protein results in increased abundance of Cyclic GMP] (PMID 12972712)
- [manganese chloride results in increased chemical synthesis of Cyclic GMP] which results in increased secretion of GNRH1 protein (PMID 17110411, 17290048)
- Halothane inhibits the reaction [IL1B protein results in increased abundance of Cyclic GMP] (PMID 11506125)
- IL1B protein results in increased abundance of Cyclic GMP (PMID 11506125)
- [testosterone enanthate results in increased expression of NOS2 mRNA] which results in increased abundance of Cyclic GMP (PMID 20463352)
- NOS3 protein results in increased abundance of Cyclic GMP (PMID 11504159)
- Carvedilol promotes the reaction [NPPA protein results in increased abundance of Cyclic GMP] (PMID 9421401)
- NPPA protein results in increased abundance of Cyclic GMP (PMID 11696475, 12022755, 12972712)
- Puromycin Aminonucleoside inhibits the reaction [NPPA protein results in increased abundance of Cyclic GMP] (PMID 12972712)
- Ammonia inhibits the reaction [NPPC protein results in increased chemical synthesis of Cyclic GMP] (PMID 18222015)
- Fluoroacetates inhibits the reaction [NPPC protein results in increased abundance of Cyclic GMP] (PMID 17629948)
- NPPC protein results in increased abundance of Cyclic GMP (PMID 17629948)
- NPPC protein results in increased chemical synthesis of Cyclic GMP (PMID 18222015)
- PDE1A protein inhibits the reaction [Nitroglycerin results in increased abundance of Cyclic GMP] (PMID 11696475)
- POMC protein affects the abundance of Cyclic GMP (PMID 11193135)
- 7-(2-(4-(4-nitrobenzene)piperazinyl)ethyl)-1,3-dimethylxanthine inhibits the reaction [TNF protein results in decreased abundance of Cyclic GMP] (PMID 16754782)
- KMUP 1 inhibits the reaction [TNF protein results in decreased abundance of Cyclic GMP] (PMID 16754782)
- TNF protein results in decreased abundance of Cyclic GMP (PMID 16754782)
- zaprinast inhibits the reaction [TNF protein results in decreased abundance of Cyclic GMP] (PMID 16754782)
- [Xanthine co-treated with XDH protein] inhibits the reaction [Nitroprusside results in increased abundance of Cyclic GMP] (PMID 17339839)

Effects on cell and tissue processes:
- Cyclic GMP inhibits the reaction [Calcium deficiency results in decreased cell chemotaxis], in Cell Line, Tumor (PMID 6299536)
- Cyclic GMP inhibits the reaction [Magnesium deficiency results in decreased cell chemotaxis], in Cell Line, Tumor (PMID 6299536)
- Cyclic GMP results in increased cell chemotaxis, in Cell Line, Tumor (PMID 6299536)
- [Dinoprost results in increased cell chemotaxis] which results in increased abundance of Cyclic GMP, in Cell Line, Tumor (PMID 6299536)
- [prostaglandin A1 results in increased cell chemotaxis] which results in increased abundance of Cyclic GMP, in Cell Line, Tumor (PMID 6299536)
- [1H-(1,2,4)oxadiazolo(4,3-a)quinoxalin-1-one affects cGMP metabolic process] which results in decreased abundance of Cyclic GMP, in Embryo, Mammalian, Muscle, Smooth, Vascular, Cell Line (PMID 16962941)
- 1H-(1,2,4)oxadiazolo(4,3-a)quinoxalin-1-one affects the reaction [[Raloxifene Hydrochloride affects cGMP metabolic process] which affects the abundance of Cyclic GMP], in Aorta (PMID 28138957)
- 1H-(1,2,4)oxadiazolo(4,3-a)quinoxalin-1-one inhibits the reaction [[Peroxynitrous Acid affects cGMP metabolic process] which results in increased abundance of Cyclic GMP], in Embryo, Mammalian, Aorta, Thoracic, Muscle, Smooth, Vascular, Cell Line (PMID 18055527)
- 1H-(1,2,4)oxadiazolo(4,3-a)quinoxalin-1-one inhibits the reaction [[S-Nitroso-N-Acetylpenicillamine affects cGMP metabolic process] which results in increased abundance of Cyclic GMP], in Embryo, Mammalian, Muscle, Smooth, Vascular, Cell Line (PMID 16962941)
- [[Aluminum Chloride results in increased abundance of Aluminum] which affects cGMP metabolic process] which results in decreased abundance of Cyclic GMP, in Brain (PMID 32959702)
- Arginine affects the reaction [NG-Nitroarginine Methyl Ester affects the reaction [[Raloxifene Hydrochloride affects cGMP metabolic process] which affects the abundance of Cyclic GMP]], in Aorta (PMID 28138957)
- Dactinomycin affects the reaction [[Raloxifene Hydrochloride affects cGMP metabolic process] which affects the abundance of Cyclic GMP], in Aorta (PMID 28138957)
- [Doxorubicin affects cGMP metabolic process] which results in decreased abundance of Cyclic GMP, in Heart (PMID 36270296)
- NG-Nitroarginine Methyl Ester affects the reaction [[Raloxifene Hydrochloride affects cGMP metabolic process] which affects the abundance of Cyclic GMP], in Aorta (PMID 28138957)
- [Pentylenetetrazole affects cGMP metabolic process] which results in increased abundance of Cyclic GMP, in Hippocampus (PMID 33771525)
- [Pentylenetetrazole affects cGMP metabolic process] which results in increased abundance of Cyclic GMP, in Cerebral Cortex (PMID 33771525)
- [Peroxynitrous Acid affects cGMP metabolic process] which results in increased abundance of Cyclic GMP, in Embryo, Mammalian, Aorta, Thoracic, Muscle, Smooth, Vascular, Cell Line (PMID 18055527)
- pimagedine affects the reaction [[Raloxifene Hydrochloride affects cGMP metabolic process] which affects the abundance of Cyclic GMP], in Aorta (PMID 28138957)
- [Raloxifene Hydrochloride affects cGMP metabolic process] which affects the abundance of Cyclic GMP, in Aorta (PMID 28138957)
- Sildenafil Citrate inhibits the reaction [[[Aluminum Chloride results in increased abundance of Aluminum] which affects cGMP metabolic process] which results in decreased abundance of Cyclic GMP], in Brain (PMID 32959702)
- [S-Nitroso-N-Acetylpenicillamine affects cGMP metabolic process] which results in increased abundance of Cyclic GMP, in Embryo, Mammalian, Muscle, Smooth, Vascular, Cell Line (PMID 16962941)
- [Streptozocin affects cGMP metabolic process] which results in decreased abundance of Cyclic GMP, in Penis, Blood Vessels (PMID 28299329)
- [Sulfur Dioxide affects cGMP metabolic process] which results in increased abundance of Cyclic GMP, in Aorta (PMID 32153200)
- Thiamine inhibits the reaction [[Pentylenetetrazole affects cGMP metabolic process] which results in increased abundance of Cyclic GMP], in Hippocampus (PMID 33771525)
- Thiamine inhibits the reaction [[Pentylenetetrazole affects cGMP metabolic process] which results in increased abundance of Cyclic GMP], in Cerebral Cortex (PMID 33771525)
- vinpocetine inhibits the reaction [[Doxorubicin affects cGMP metabolic process] which results in decreased abundance of Cyclic GMP], in Heart (PMID 36270296)
- Papaverine inhibits the reaction [Cyclic GMP results in increased lipid catabolic process], in Epididymis, Adipose Tissue, Adipocytes, Cells, Cultured (PMID 10894095)
